Protein: EIF3A (eukaryotic translation initiation factor 3 subunit A)
Species: Homo sapiens
Database: PhosphoSitePlus regulatory sites
Protein type: RNA-binding; Translation; Translation initiation
UniProt: Q14152

Modified sites with a known effect (2):
- S584 phosphorylation: ERKERLEsLNIQREK | process: translation, induced | PMID 30001349
- S1364 phosphorylation: RAEKDREsLRRTKNE | function: molecular association, regulation | process: transcription, induced; translation, induced; signaling pathway regulation | protein binding: eIF4G (induced) | note: PKC-Raf-ERK signaling | PMID 30012863
